ZBTB17: innate immunity interactions
Curated in InnateDB. Organism: Homo sapiens.

ZBTB17 and MDM2 physically associate with TP53 (physical association; MDM2 DNA). anti bait coimmunoprecipitation, hepatocyte, hepatoma cell line, PMID 19901969